Pathway figure: Modulatory effect of high salt on immune cells and related diseases
Paper: The modulatory effect of high salt on immune cells and related diseases. Xian Li, et al. Cell Prolif. 2022 Sep;55(9):e13250. PMC9436908, F2
Candidate Homo sapiens genes, from OCR of the figure and alias matching: TNF, NFAT5, NLRP3, NLRC4, STAT6, IRF4, MTOR, ARG1

Caption: High salt induces a pro‐inflammatory profile in murine macrophages. NCX1 expressed on M1 macrophages can sense extracellular Na+, and high salt increases NO and TNF production by p38/MAPK‐dependent NFAT5 activation and downstream iNOS upregulation. Moreover, high salt activates NLRP3 and NLRC4 inflammasomes via mitochondrial ROS, thereby increasing IL‐1β in a caspase‐1‐dependent manner. Additionally, high salt induces a pro‐inflammatory profile in M1 and M(Na) macrophages through the p38/cFos/AP1 and Erk1/2/cFos/AP1 pathways, whereas the Erk1/2/STAT6 pathway mediates the salt‐driven suppression of M2 and M(Na) macrophages. In M2 macrophages, high salt downregulates the expression of Arg1, mannose receptor, C type 1 (Mrc1), inflammatory zone 1 (Fizz1), chitinase‐like 3 (Chil3 or Ym1), interferon regulatory factor 4 (IRF4) and macrophage mannose receptor (MMR). Furthermore, high salt suppresses mitochondrial metabolism and AKT/mTOR signalling in M2 macrophages. The mitochondrial function of M1 macrophages is also suppressed by high salt.
